A KEGG ortholog group

## Reactions catalysed
  Salicylate + NADH + Oxygen + H+ <=> 2,5-Dihydroxybenzoate + NAD+ + H2O (R07709)
  Salicylate + NADPH + Oxygen + H+ <=> 2,5-Dihydroxybenzoate + NADP+ + H2O (R07710)

## Pathways
  Naphthalene degradation (map00626)
  Metabolic pathways (map01100)
  Microbial metabolism in diverse environments (map01120)

## Modules
  Salicylate degradation, salicylate => gentisate (M00638)

## Functional classification
  Enzymes > 1. Oxidoreductases > 1.14  Acting on paired donors, with incorporation or reduction of molecular oxygen > 1.14.13  With NADH or NADPH as one donor, and incorporation of one atom of oxygen into the other donor > 1.14.13.172  salicylate 5-hydroxylase
  Dioxygenases [br01602.html] > Dioxygenases in aromatic ring cleavage

Name of this ortholog: salicylate 5-hydroxylase large subunit
KEGG ortholog K18242
Symbol: nagG
EC: 1.14.13.172

## Cross-references
  COG: COG4638

## References
  Fuenmayor SL et al. A gene cluster encoding steps in conversion of naphthalene to gentisate in Pseudomonas sp. strain U2. J Bacteriol 180:2522-30 (1998) PMID:9573207
